L-arginine degradation via ADI pathway in Bacillus cereus (strain B4264)

Class: Amino-acid degradation

Sub-pathway: carbamoyl phosphate from L-arginine
Step 1 of 2: Arginine deiminase, gene arcA (BCB4264_A0420), UniProt B7H7F6, EC 3.5.3.6
  L-arginine + H2O = L-citrulline + NH4(+) [RHEA:19597]
  Location: Cytoplasm
  Evidence for the pathway: by sequence model
